Pathway figure: Intrinsic and extrinsic pathways of apoptosis
Paper: Molecular mechanisms of cell death in intervertebral disc degeneration (Review). FAN ZHANG, et al. Int J Mol Med. 2016 Jun;37(6):1439-1448. PMC4866972, F1
Text mining of the figure suggests these Homo sapiens genes: FADD, TRADD, TRAF2, BID, DIABLO, BAX

Caption: Intrinsic and extrinsic pathways of apoptosis. Apoptosis pathways may be initiated in the mitochondria (intrinsic pathway) and on the plasma membrane by death receptor ligation (extrinsic pathway). The intrinsic pathway is initiated intracellularly, and pro-apoptotic proteins are released from the mitochondria to activate caspase proteases and trigger apoptosis (,). The extrinsic pathway mainly comprises two branches, namely, tumor necrosis factor (TNF)-induced apoptosis and Fas-Fas ligand-mediated apoptosis (). The stimulation of death receptors (DRs) leads to receptor aggregation and recruitment of the adaptor molecule Fas-associated death domain (FADD) and procaspase-8, which subsequently becomes activated and initiates apoptosis by direct cleavage of downstream effector caspases (). JNK, c-Jun N-terminal kinase; MEKK, mitogen-activated protein kinase kinase; Puma, p53 upregulated modulator of apoptosis; TRADD, TNF receptor-associated death domain protein; TRAF2, TNF receptor-associated factor 2; TNFR1, tumor necrosis factor receptor 1; Apaf-1, apoptotic protease activating factor-1; Bcl-2, B-cell lymphoma-2; Bid, BH3 interacting domain death agonist; Smac/DIABLO, second mitochondria-derived activator of caspase; cIAPs, cellular inhibitor of apoptosis proteins; DISC, death-inducing signaling complex.
